Candidate Homo sapiens genes, from OCR of the figure and alias matching: CD28, CD80, CD86, JAK2, JAK1, STAT1, APC, IRF1

Caption: PD-1/PD-L1 checkpoint. The action mechanism begins when T cells are activated upon recognition of the antigen presented in HLA-I, triggering a signaling cascade and the release of cytokines that activate their proliferation. (A) In a normal microenvironment, after T cell activation and proliferation, immune checkpoint proteins, such as PD-1 and its ligand PDL-1, are expressed that prevent their excessive activation. (B) In a tumor microenvironment, the expression of immune checkpoints favors escape from immunosurveillance. Once T cells recognize the tumor antigen presented in HLA-I, they are activated and produce IFN-γ that binds to the IFN-γ receptor, inducing PD-L1 overexpression in tumor cells. PD-L1 binds to PD-1, which is overregulated in T cells, and thus inhibits the immune response. (C) PD-L1 can interact with CD80/CD86 on the antigen-presenting cell (APC) and disrupt PD-L1/PD-1 binding. It has been documented that CD80/CD86 are not only expressed on APCs but also on T cells, suggesting that it may be another pathway in T cells that may serve to downregulate responses and prevent T cell signals. (D) Anti-PD-1 antibody or anti-PD-L1 blocks the interaction of PD-1 and PD-L1 and suppresses the inhibition of CD8+ T cells, thereby enhancing antitumor activity.
Paper: The role of immune checkpoints in antitumor response: a potential antitumor immunotherapy. Lidy Vannessa Mejía-Guarnizo, et al. Front Immunol. 2023;14:1298571. PMC10757365, F3
Pathway figure: Immune checkpoints in antitumor response: a potential antitumor immunotherapy
